Relations of Homo sapiens B3GALT4 in Comparative Toxicogenomics Database, through Pathway Commons
This database curates links between chemicals and genes. Its gene-to-gene pairs are inferred by rule, often only because both genes are linked to the same chemical, so the cited papers may not show a direct effect.

B3GALT4 has its expression controlled by INS [PMID 28628672].
B3GALT4 is affected by 2,3,7,8-tetrachlorodibenzodioxine [PMID 21570461, 22298810]; 3-isobutyl-1-methyl-7H-xanthine [PMID 28628672]; all-trans-retinoic acid [PMID 23724009, 33167477]; aristolochic acid A [PMID 33212167]; benzo[a]pyrene [PMID 27901495]; bisphenol A [PMID 25047013, 28628672, 30816183, 31601247, 32528016]; bisphenol F [PMID 28628672]; butanal [PMID 25014914, 26079696]; calcitriol [PMID 21592394]; deoxynivalenol [PMID 26763390]; dexamethasone [PMID 28628672]; fulvestrant [PMID 31601247]; heptanal [PMID 25014914]; hexanal [PMID 25014914]; indometacin [PMID 28628672]; nitrogen dioxide [PMID 29935799]; octanal [PMID 25014914]; paracetamol [PMID 26690555]; pentanal [PMID 25014914, 26079696]; propanal [PMID 25014914, 26079696]; silicon dioxide [PMID 25895662]; sulforaphane [PMID 31838189]; sunitinib [PMID 31533062]; testosterone [PMID 21592394]; valproic acid [PMID 23527032, 25979313, 29154799].